Regulon: ArsR regulon
Species: Staphylococcus epidermidis ATCC 12228
Database: RegPrecise 3
Biological process: Arsenic resistance
Effector: Arsenate; Arsenite
Regulator family: ArsR
Regulator locus tag: SE0136, SE0139
Regulog: ArsR - Staphylococcaceae
Regulator type: Transcription factor
Regulation mode: repressor
Size: 8 genes in 2 operons
Method: comparative genomics reconstruction; positions are relative to the first gene's start codon

Regulated operons:
Operon arsR3-SE0140-SE0141
  Sites: ATTATAGACTAACATCTATATA at -493 (score 6.4); TATATAGATTAATGTCTATGTT at -477 (score 5.9); AATATATATATTGATTTATATT at -332 (score 4.8)
  arsR3 (SE0139): arsenical resistance operon repressor-like protein
  SE0140: putative permease
  SE0141: hypothetical protein
Operon arsD-arsA-arsR-arsB-arsC
  Sites: AACATAGACATTAATCTATATA at -65 (score 5.9); TATATAGATGTTAGTCTATAAT at -49 (score 6.4)
  arsD (SE0138): arsenical resistance operon trans-acting ArsD
  arsA (SE0137): arsenite-transporting ATPase
  arsR (SE0136): arsenical resistance operon repressor
  arsB (SE0135): arsenic efflux pump protein
  arsC (SE0134): arsenate reductase
